UDP-N-acetyl-alpha-D-glucosamine biosynthesis in Syntrophomonas wolfei subsp. wolfei (strain DSM 2245B / Goettingen)

Class: Nucleotide-sugar biosynthesis

Sub-pathway: N-acetyl-alpha-D-glucosamine 1-phosphate from alpha-D-glucosamine 6-phosphate (route II)
Step 2 of 2: Bifunctional protein GlmU, gene glmU (Swol_0067), UniProt Q0B0S9, EC 2.7.7.23, 2.3.1.157
  alpha-D-glucosamine 1-phosphate + acetyl-CoA = N-acetyl-alpha-D-glucosamine 1-phosphate + CoA + H(+) [RHEA:13725]
  N-acetyl-alpha-D-glucosamine 1-phosphate + UTP + H(+) = UDP-N-acetyl-alpha-D-glucosamine + diphosphate [RHEA:13509]
  Cofactors: Mg(2+)
  Location: Cytoplasm
  Function: Catalyzes the last two sequential reactions in the de novo biosynthetic pathway for UDP-N-acetylglucosamine (UDP-GlcNAc). The C-terminal domain catalyzes the transfer of acetyl group from acetyl coenzyme A to glucosamine-1-phosphate (GlcN-1-P) to produce N-acetylglucosamine-1-phosphate (GlcNAc-1-P), which is converted into UDP-GlcNAc by the transfer of uridine 5-monophosphate (from uridine 5-triphosphate), a reaction catalyzed by the N-terminal domain.
  Evidence for the pathway: by sequence model

Sub-pathway: UDP-N-acetyl-alpha-D-glucosamine from N-acetyl-alpha-D-glucosamine 1-phosphate
Step 1 of 1: Bifunctional protein GlmU, gene glmU (Swol_0067), UniProt Q0B0S9, EC 2.7.7.23, 2.3.1.157
  alpha-D-glucosamine 1-phosphate + acetyl-CoA = N-acetyl-alpha-D-glucosamine 1-phosphate + CoA + H(+) [RHEA:13725]
  N-acetyl-alpha-D-glucosamine 1-phosphate + UTP + H(+) = UDP-N-acetyl-alpha-D-glucosamine + diphosphate [RHEA:13509]
  Cofactors: Mg(2+)
  Location: Cytoplasm
  Function: Catalyzes the last two sequential reactions in the de novo biosynthetic pathway for UDP-N-acetylglucosamine (UDP-GlcNAc). The C-terminal domain catalyzes the transfer of acetyl group from acetyl coenzyme A to glucosamine-1-phosphate (GlcN-1-P) to produce N-acetylglucosamine-1-phosphate (GlcNAc-1-P), which is converted into UDP-GlcNAc by the transfer of uridine 5-monophosphate (from uridine 5-triphosphate), a reaction catalyzed by the N-terminal domain.
  Evidence for the pathway: by sequence model
